MNXR166083: aryl-acylamidase

Reaction: an anilide + H2O = a carboxylate + aniline
Not balanced or not checked.
EC numbers: 3.5.1.13 (aryl-acylamidase)

The same reaction in each source database:
- Rhea 20297: an anilide + H2O = aniline + a carboxylate + H(+)
